MNXR132355: reaction in the MetaNetX namespace

Reaction: N-[(R)-3-Hydroxybutyryl]-L-glutamyl-2,3-diaminopropionyl-D-leucyl-L-valyl-L-aspartyl-D-leucyl-L-leucyl-N-acetylcysteamine thioester = Surfactin containing Dap(2) + N-acetylcysteamine + H2O
Not balanced or not checked.
Compounds:
- N-[(R)-3-Hydroxybutyryl]-L-glutamyl-2,3-diaminopropionyl-D-leucyl-L-valyl-L-aspartyl-D-leucyl-L-leucyl-N-acetylcysteamine thioester (MNXM164927; sabiorkM:29455)
- Surfactin containing Dap(2) (MNXM169180; sabiorkM:29454)
- N-acetylcysteamine (MNXM63546; chebi:74410), C4H9NOS, charge 0, SMILES CC(=O)NCCS
- H2O (WATER; mnx:WATER), H2O, charge 0, SMILES [H]O[H]
EC numbers: 3.1.2

The same reaction in each source database:
- SABIO-RK 13811: N-[(R)-3-Hydroxybutyryl]-L-glutamyl-2,3-diaminopropionyl-D-leucyl-L-valyl-L-aspartyl-D-leucyl-L-leucyl-N-acetylcysteamine thioester = H2O + N-Acetylcysteamine + Surfactin containing Dap(2)
